Caption: A regulatory scheme for plant and algal photosystem stoichiometry adjustment. Photosynthetic electron transport is depicted diagrammatically, with electrons flowing from photosystem II (PS II) to photosystem I (PS I) via cytochrome b6f complex (cyt b6f). PC is plastocyanin, Fd, ferredoxin, and FNR, ferredoxin NADP+ reductase. ‘PEP’ stands for plastid-encoded RNA polymerase, and SIG1 phosphatase is the predicted protein phosphatase that dephosphorylatates phospho-sigma factor 1 (SIG1). The plastoquinone (PQ) pool regulates the transcription of photosystem genes via chloroplast sensor kinase (CSK). Adapted from []. (a) Light 1, which preferentially excites PS I, causes transient oxidation of the PQ pool. The oxidized PQ pool activates CSK, which then phosphorylates itself and the SIG1 subunit of PEP. This results in specific repression of PS I genes and, as a result, the stoichiometry of PS I to PS II decreases. (b) Light 2, selective for PS II, shifts the PQ pool momentarily to a more reduced state. CSK becomes inactive as a SIG1 kinase in this condition. In the absence of this kinase activity, the SIG1 phosphatase steadily dephosphorylates phospho-SIG1, thus removing the repression of PS I gene transcription. As a result the stoichiometry of PS I to PS II increases.
Paper: Evolutionary rewiring: a modified prokaryotic gene-regulatory pathway in chloroplasts. Sujith Puthiyaveetil, et al. Philos Trans R Soc Lond B Biol Sci. 2013 Jul 19;368(1622):20120260. PMC3685462, F4
Pathway figure: A regulatory scheme for plant and algal photosystem stoichiometry adjustment
